RHEA:50076: (5Z,8Z,11Z)-eicosatrienoate + reduced [NADPH--hemoprotein reductase] + O2 = 19-hydroxy-(5Z,8Z,11Z)-eicosatrienoate + oxidized [NADPH--hemoprotein reductase] + H2O + H(+)

Participants:
- (5Z,8Z,11Z)-eicosatrienoate [(5Z,8Z,11Z)-icosatrienoate]: CHEBI:78043; formula C20H33O2, charge -1; SMILES CCCCCCCC/C=C\C/C=C\C/C=C\CCCC(=O)[O-]
- reduced [NADPH--hemoprotein reductase]: GENERIC:11964; reactive part FMNH2 (CHEBI:57618)
- O2 [dioxygen]: CHEBI:15379; formula O2, charge 0; SMILES O=O
- 19-hydroxy-(5Z,8Z,11Z)-eicosatrienoate [19-HETrE(1−)]: CHEBI:132024; formula C20H33O3, charge -1; SMILES CC(O)CCCCCC/C=C\C/C=C\C/C=C\CCCC(=O)[O-]
- oxidized [NADPH--hemoprotein reductase]: GENERIC:11965; reactive part FMN (CHEBI:58210)
- H2O [water]: CHEBI:15377; formula H2O, charge 0; SMILES O
- H(+) [hydron]: CHEBI:15378; formula H, charge 1; SMILES [H+]
Reaction SMILES (left to right): CCCCCCCC/C=C\C/C=C\C/C=C\CCCC(=O)[O-].CC1=C(C)C=C2C(=C1)NC1=C(NC(=O)NC1=O)N2C[C@H](O)[C@H](O)[C@H](O)COP(=O)([O-])[O-].O=O>>CC(O)CCCCCC/C=C\C/C=C\C/C=C\CCCC(=O)[O-].CC1=C(C)C=C2C(=C1)/N=C1/C(=O)[N-]C(=O)N=C1N2C[C@H](O)[C@H](O)[C@H](O)COP(=O)([O-])[O-].[H]O[H].[H+]
Status: approved, chemically balanced.

Enzymes curated in Swiss-Prot (23 proteins, 14 organisms):
- Homo sapiens (Human): CYP1A1, Cytochrome P450 1A1 (P04798; physiological direction left-to-right; experimental; PMID:18577768); CYP2E1, Cytochrome P450 2E1 (P05181; physiological direction left-to-right; experimental; PMID:18577768); CYP2C19, Cytochrome P450 2C19 (P33261; physiological direction left-to-right; experimental; PMID:18577768)
- Balaenoptera acutorostrata (Common minke whale) (Balaena rostrata): CYP1A1, Cytochrome P450 1A1 (Q3LFU0; physiological direction left-to-right; by similarity)
- Bos taurus (Bovine): CYP2E1, Cytochrome P450 2E1 (O18963; physiological direction left-to-right; by similarity)
- Canis lupus familiaris (Dog) (Canis familiaris): CYP1A1, Cytochrome P450 1A1 (P56590; physiological direction left-to-right; by similarity); CYP2E1, Cytochrome P450 2E1 (Q9MZY0; physiological direction left-to-right; by similarity)
- Cavia porcellus (Guinea pig): CYP1A1, Cytochrome P450 1A1 (Q06367; physiological direction left-to-right; by similarity)
- Felis catus (Cat) (Felis silvestris catus): CYP1A1, Cytochrome P450 1A1 (Q5KQT7; physiological direction left-to-right; by similarity)
- Macaca fascicularis (Crab-eating macaque) (Cynomolgus monkey): CYP2E1, Cytochrome P450 2E1 (P33266; physiological direction left-to-right; by similarity); CYP1A1, Cytochrome P450 1A1 (P33616; physiological direction left-to-right; by similarity)
- Macaca mulatta (Rhesus macaque): CYP2E1, Cytochrome P450 2E1 (Q6GUQ4; physiological direction left-to-right; by similarity); CYP1A1, Cytochrome P450 1A1 (Q6GUR1; physiological direction left-to-right; by similarity)
- Mesocricetus auratus (Golden hamster): CYP2E1, Cytochrome P450 2E1 (P51581; physiological direction left-to-right; by similarity); CYP1A1, Cytochrome P450 1A1 (Q00557; physiological direction left-to-right; by similarity)
- Mus musculus (Mouse): Cyp1a1, Cytochrome P450 1A1 (P00184; physiological direction left-to-right; by similarity); Cyp2e1, Cytochrome P450 2E1 (Q05421; physiological direction left-to-right; by similarity)
- Oryctolagus cuniculus (Rabbit): CYP1A1, Cytochrome P450 1A1 (P05176; physiological direction left-to-right; by similarity); CYP2E1, Cytochrome P450 2E1 (P08682; physiological direction left-to-right; by similarity)
- Ovis aries (Sheep): CYP1A1, Cytochrome P450 1A1 (P56591; physiological direction left-to-right; by similarity)
- Rattus norvegicus (Rat): Cyp1a1, Cytochrome P450 1A1 (P00185; physiological direction left-to-right; by similarity); Cyp2e1, Cytochrome P450 2E1 (P05182; physiological direction left-to-right; by similarity)
- Sus scrofa (Pig): CYP2E1, Cytochrome P450 2E1 (P79383; physiological direction left-to-right; by similarity)

Literature: PMID:18577768
